trimethyloxamine
Mus musculus, Comparative Toxicogenomics Database, MeSH C005855

Interactions in context:
- trimethyloxamine promotes the reaction [MBP protein binds to MBP protein] (PMID 12372316)
- trimethyloxamine promotes the reaction [MBP protein mutant form binds to MBP protein mutant form] (PMID 12372316)
- SLCO1A4 protein affects the abundance of trimethyloxamine (PMID 21561886)
